Dexmedetomidine
Rattus norvegicus, Comparative Toxicogenomics Database, MeSH D020927

Dexmedetomidine results in increased phosphorylation of protein:
- Gsk3b (PMID 30597158)
- Nfe2l2 (PMID 36027947)

Dexmedetomidine results in increased expression of mRNA:
- Hmox1, Nfe2l2 (PMID 36027947)

Dexmedetomidine results in increased expression of protein:
- Nfe2l2 (PMID 36027947)

Interactions in context:
- atipamezole inhibits the reaction [Dexmedetomidine inhibits the reaction [lipopolysaccharide, Escherichia coli O111 B4 results in increased expression of BAX protein]] (PMID 30597158)
- Dexmedetomidine inhibits the reaction [lipopolysaccharide, Escherichia coli O111 B4 results in increased expression of BAX protein] (PMID 30597158)
- Dexmedetomidine inhibits the reaction [Hydrogen Peroxide results in decreased expression of BCL2 protein] (PMID 34121490)
- Dexmedetomidine inhibits the reaction [Hydrogen Peroxide results in increased expression of BCL2 mRNA] (PMID 34121490)
- Dexmedetomidine inhibits the reaction [Isoflurane results in decreased expression of BCL2 protein] (PMID 20003127)
- Dexmedetomidine inhibits the reaction [Lipopolysaccharides results in decreased expression of BCL2 protein] (PMID 36075570)
- MIR134 inhibits the reaction [Dexmedetomidine inhibits the reaction [Hydrogen Peroxide results in decreased expression of BCL2 protein]] (PMID 34121490)
- MIR134 inhibits the reaction [Dexmedetomidine inhibits the reaction [Hydrogen Peroxide results in increased expression of BCL2 mRNA]] (PMID 34121490)
- atipamezole inhibits the reaction [Dexmedetomidine inhibits the reaction [lipopolysaccharide, Escherichia coli O111 B4 results in decreased expression of BCL2L1 protein]] (PMID 30597158)
- Dexmedetomidine inhibits the reaction [lipopolysaccharide, Escherichia coli O111 B4 results in decreased expression of BCL2L1 protein] (PMID 30597158)
- atipamezole inhibits the reaction [Dexmedetomidine inhibits the reaction [lipopolysaccharide, Escherichia coli O111 B4 results in increased cleavage of CASP3 protein]] (PMID 30597158)
- Dexmedetomidine inhibits the reaction [Hydrogen Peroxide results in increased cleavage of CASP3 protein] (PMID 34121490)
- Dexmedetomidine inhibits the reaction [Isoflurane results in increased expression of CASP3 protein] (PMID 19352168, 20003127)
- Dexmedetomidine inhibits the reaction [lipopolysaccharide, Escherichia coli O111 B4 results in increased cleavage of CASP3 protein] (PMID 30597158)
- Dexmedetomidine inhibits the reaction [Lipopolysaccharides results in increased cleavage of CASP3 protein] (PMID 36075570)
- MIR134 inhibits the reaction [Dexmedetomidine inhibits the reaction [Hydrogen Peroxide results in increased cleavage of CASP3 protein]] (PMID 34121490)
- Dexmedetomidine inhibits the reaction [Propofol results in increased expression of CDK5R1 protein] (PMID 31187143)
- atipamezole inhibits the reaction [Dexmedetomidine promotes the reaction [Benzo(a)pyrene results in increased expression of and results in increased activity of CYP1A2 protein]] (PMID 16510159)
- atipamezole inhibits the reaction [Dexmedetomidine promotes the reaction [Benzo(a)pyrene results in increased expression of CYP1A2 mRNA]] (PMID 16510159)
- Dexmedetomidine promotes the reaction [Benzo(a)pyrene results in increased expression of and results in increased activity of CYP1A2 protein] (PMID 16510159)
- Dexmedetomidine promotes the reaction [Benzo(a)pyrene results in increased expression of CYP1A2 mRNA] (PMID 16510159)
- Dexmedetomidine inhibits the reaction [Propofol results in increased phosphorylation of DPYSL2 protein] (PMID 31187143)
- atipamezole inhibits the reaction [Dexmedetomidine inhibits the reaction [lipopolysaccharide, Escherichia coli O111 B4 results in decreased expression of DUSP1 protein]] (PMID 30597158)
- Dexmedetomidine inhibits the reaction [lipopolysaccharide, Escherichia coli O111 B4 results in decreased expression of DUSP1 protein] (PMID 30597158)
- Dexmedetomidine inhibits the reaction [Lidocaine results in increased expression of FOXO3 protein] (PMID 32228195)
- Dexmedetomidine inhibits the reaction [lipopolysaccharide, Escherichia coli O111 B4 results in increased expression of GPT protein] (PMID 30597158)
- atipamezole inhibits the reaction [Dexmedetomidine inhibits the reaction [lipopolysaccharide, Escherichia coli O111 B4 results in decreased phosphorylation of GSK3B protein]] (PMID 30597158)
- Dexmedetomidine inhibits the reaction [lipopolysaccharide, Escherichia coli O111 B4 results in decreased phosphorylation of GSK3B protein] (PMID 30597158)
- Dexmedetomidine inhibits the reaction [Propofol results in decreased phosphorylation of and results in increased activity of GSK3B protein] (PMID 31187143)
- 2-(2-amino-3-methoxyphenyl)-4H-1-benzopyran-4-one inhibits the reaction [Dexmedetomidine inhibits the reaction [Isoflurane results in decreased expression of and results in decreased activity of HMOX1 protein]] (PMID 36027947)
- 2-(2-amino-3-methoxyphenyl)-4H-1-benzopyran-4-one inhibits the reaction [Dexmedetomidine inhibits the reaction [Isoflurane results in decreased expression of HMOX1 mRNA]] (PMID 36027947)
- 2-(2-amino-3-methoxyphenyl)-4H-1-benzopyran-4-one inhibits the reaction [Dexmedetomidine inhibits the reaction [Isoflurane results in decreased expression of HMOX1 protein]] (PMID 36027947)
- atipamezole inhibits the reaction [Dexmedetomidine inhibits the reaction [lipopolysaccharide, Escherichia coli O111 B4 results in decreased expression of HMOX1 protein]] (PMID 30597158)
- Dexmedetomidine inhibits the reaction [Isoflurane results in decreased expression of and results in decreased activity of HMOX1 protein] (PMID 36027947)
- Dexmedetomidine inhibits the reaction [Isoflurane results in decreased expression of HMOX1 mRNA] (PMID 36027947)
- Dexmedetomidine inhibits the reaction [lipopolysaccharide, Escherichia coli O111 B4 results in decreased expression of HMOX1 protein] (PMID 30597158)
- Dexmedetomidine results in increased expression of and results in increased activity of HMOX1 protein (PMID 36027947)
- Dexmedetomidine affects the reaction [MIR330 protein affects the expression of HSPD1 mRNA] (PMID 34590382)
- Dexmedetomidine inhibits the reaction [Sevoflurane results in decreased expression of HSPD1 mRNA] (PMID 34590382)
- Dexmedetomidine inhibits the reaction [Sevoflurane results in decreased expression of HSPD1 protein] (PMID 34590382)
- Dexmedetomidine inhibits the reaction [Hydrogen Peroxide results in increased expression of IL6 mRNA] (PMID 34121490)
- Dexmedetomidine inhibits the reaction [Lipopolysaccharides results in increased expression of and results in increased secretion of IL6 protein] (PMID 29723264)
- Dexmedetomidine inhibits the reaction [Lipopolysaccharides results in increased expression of IL6 protein] (PMID 36075570)
- Dexmedetomidine promotes the reaction [prolinedithiocarbamate inhibits the reaction [Lipopolysaccharides results in increased expression of IL6 protein]] (PMID 29723264)
- MIR134 inhibits the reaction [Dexmedetomidine inhibits the reaction [Hydrogen Peroxide results in increased expression of IL6 mRNA]] (PMID 34121490)
- prolinedithiocarbamate promotes the reaction [Dexmedetomidine inhibits the reaction [Lipopolysaccharides results in increased expression of IL6 protein]] (PMID 29723264)
- Dexmedetomidine affects the reaction [MIR330 protein affects the lipidation of MAP1LC3B protein] (PMID 34590382)
- Dexmedetomidine inhibits the reaction [Sevoflurane results in decreased lipidation of MAP1LC3B protein] (PMID 34590382)
- 2-(2-amino-3-methoxyphenyl)-4H-1-benzopyran-4-one inhibits the reaction [Dexmedetomidine inhibits the reaction [Isoflurane results in decreased phosphorylation of MAPK1 protein]] (PMID 36027947)
- 2-(2-amino-3-methoxyphenyl)-4H-1-benzopyran-4-one promotes the reaction [Dexmedetomidine inhibits the reaction [Isoflurane results in decreased phosphorylation of MAPK1 protein]] (PMID 36027947)
- Dexmedetomidine inhibits the reaction [Isoflurane results in decreased phosphorylation of MAPK1 protein] (PMID 36027947)
- Dexmedetomidine inhibits the reaction [Hydrogen Peroxide results in increased expression of MIR134 mRNA] (PMID 34121490)
- MIR134 inhibits the reaction [Dexmedetomidine inhibits the reaction [Hydrogen Peroxide results in increased expression of TNF mRNA]] (PMID 34121490)
- Dexmedetomidine inhibits the reaction [Sevoflurane results in increased expression of MIR330 mRNA] (PMID 34590382)
- MIR34A mRNA results in decreased susceptibility to Dexmedetomidine (PMID 35527005)
- 2-(2-amino-3-methoxyphenyl)-4H-1-benzopyran-4-one inhibits the reaction [Dexmedetomidine inhibits the reaction [Isoflurane results in decreased expression of NFE2L2 mRNA]] (PMID 36027947)
- 2-(2-amino-3-methoxyphenyl)-4H-1-benzopyran-4-one inhibits the reaction [Dexmedetomidine inhibits the reaction [Isoflurane results in decreased expression of NFE2L2 protein]] (PMID 36027947)
- 2-(2-amino-3-methoxyphenyl)-4H-1-benzopyran-4-one inhibits the reaction [Dexmedetomidine inhibits the reaction [Isoflurane results in decreased phosphorylation of NFE2L2 protein]] (PMID 36027947)
- atipamezole inhibits the reaction [Dexmedetomidine inhibits the reaction [lipopolysaccharide, Escherichia coli O111 B4 results in decreased expression of NFE2L2 protein]] (PMID 30597158)
- Dexmedetomidine inhibits the reaction [Isoflurane results in decreased expression of NFE2L2 mRNA] (PMID 36027947)
- Dexmedetomidine inhibits the reaction [Isoflurane results in decreased expression of NFE2L2 protein] (PMID 36027947)
- Dexmedetomidine inhibits the reaction [Isoflurane results in decreased phosphorylation of NFE2L2 protein] (PMID 36027947)
- Dexmedetomidine inhibits the reaction [lipopolysaccharide, Escherichia coli O111 B4 results in decreased expression of NFE2L2 protein] (PMID 30597158)
- atipamezole inhibits the reaction [Dexmedetomidine inhibits the reaction [lipopolysaccharide, Escherichia coli O111 B4 results in decreased expression of NQO1 protein]] (PMID 30597158)
- Dexmedetomidine inhibits the reaction [lipopolysaccharide, Escherichia coli O111 B4 results in decreased expression of NQO1 protein] (PMID 30597158)
- Dexmedetomidine inhibits the reaction [Lidocaine results in increased expression of PRKCB protein] (PMID 30240660)
- Dexmedetomidine inhibits the reaction [Lipopolysaccharides results in increased expression of and results in increased phosphorylation of RELA protein] (PMID 29723264)
- Dexmedetomidine inhibits the reaction [Lidocaine results in decreased expression of SIRT1 protein] (PMID 32228195)
- 2-(2-amino-3-methoxyphenyl)-4H-1-benzopyran-4-one inhibits the reaction [Dexmedetomidine inhibits the reaction [Isoflurane results in decreased expression of SOD1 protein]] (PMID 36027947)
- Dexmedetomidine inhibits the reaction [Isoflurane results in decreased expression of SOD1 protein] (PMID 36027947)
- Dexmedetomidine inhibits the reaction [Hydrogen Peroxide results in increased expression of TNF mRNA] (PMID 34121490)
- Dexmedetomidine inhibits the reaction [Lipopolysaccharides results in increased expression of and results in increased secretion of TNF protein] (PMID 29723264)
- Dexmedetomidine inhibits the reaction [Lipopolysaccharides results in increased expression of TNF protein] (PMID 36075570)
- Dexmedetomidine promotes the reaction [prolinedithiocarbamate inhibits the reaction [Lipopolysaccharides results in increased expression of TNF protein]] (PMID 29723264)
- prolinedithiocarbamate promotes the reaction [Dexmedetomidine inhibits the reaction [Lipopolysaccharides results in increased expression of TNF protein]] (PMID 29723264)
- atipamezole inhibits the reaction [Dexmedetomidine inhibits the reaction [lipopolysaccharide, Escherichia coli O111 B4 results in increased expression of TP53 protein]] (PMID 30597158)
- Dexmedetomidine inhibits the reaction [lipopolysaccharide, Escherichia coli O111 B4 results in increased expression of TP53 protein] (PMID 30597158)
- Dexmedetomidine inhibits the reaction [Sevoflurane results in decreased expression of ULK1 mRNA] (PMID 34590382)

Effects on cell and tissue processes:
- 2-(1-(3-dimethylaminopropyl)-5-methoxyindol-3-yl)-3-(1H-indol-3-yl)maleimide inhibits the reaction [Dexmedetomidine inhibits the reaction [Lidocaine results in increased apoptotic process]], in Spine, Lumbar Vertebrae, Neurons (PMID 30240660)
- Dexmedetomidine affects the reaction [MIR330 affects apoptotic process], in Hippocampus (PMID 34590382)
- Dexmedetomidine inhibits the reaction [Hydrogen Peroxide results in increased apoptotic process], in PC12 Cells (PMID 34121490)
- Dexmedetomidine inhibits the reaction [Isoflurane results in increased apoptotic process], in Cerebral Cortex, Neurons (PMID 20003127)
- Dexmedetomidine inhibits the reaction [Lidocaine results in increased apoptotic process], in Spine, Lumbar Vertebrae, Neurons (PMID 30240660)
- Dexmedetomidine inhibits the reaction [Lidocaine results in increased apoptotic process], in PC12 Cells (PMID 32228195)
- Dexmedetomidine inhibits the reaction [Sevoflurane results in increased apoptotic process], in Hippocampus (PMID 34590382)
- Dexmedetomidine inhibits the reaction [Staurosporine results in increased apoptotic process], in Cerebral Cortex, Neurons, Cells, Cultured (PMID 20003127)
- Dexmedetomidine inhibits the reaction [Wortmannin results in increased apoptotic process], in Cerebral Cortex, Neurons, Cells, Cultured (PMID 20003127)
- FOXO3 protein affects the reaction [Dexmedetomidine inhibits the reaction [Lidocaine results in increased apoptotic process]], in PC12 Cells (PMID 32228195)
- MIR134 inhibits the reaction [Dexmedetomidine inhibits the reaction [Hydrogen Peroxide results in increased apoptotic process]], in PC12 Cells (PMID 34121490)
- SIRT1 protein affects the reaction [Dexmedetomidine inhibits the reaction [Lidocaine results in increased apoptotic process]], in PC12 Cells (PMID 32228195)
- Yohimbine inhibits the reaction [Dexmedetomidine inhibits the reaction [Lidocaine results in increased apoptotic process]], in Spine, Lumbar Vertebrae, Neurons (PMID 30240660)
- Dexmedetomidine inhibits the reaction [Hydrogen Peroxide results in decreased cellular metabolic process], in PC12 Cells (PMID 34121490)
- Dexmedetomidine inhibits the reaction [Lidocaine results in decreased cellular metabolic process], in PC12 Cells (PMID 32228195)
- FOXO3 protein inhibits the reaction [Dexmedetomidine inhibits the reaction [Lidocaine results in decreased cellular metabolic process]], in PC12 Cells (PMID 32228195)
- MIR134 inhibits the reaction [Dexmedetomidine inhibits the reaction [Hydrogen Peroxide results in decreased cellular metabolic process]], in PC12 Cells (PMID 34121490)
- SIRT1 protein affects the reaction [Dexmedetomidine inhibits the reaction [Lidocaine results in decreased cellular metabolic process]], in PC12 Cells (PMID 32228195)
- Dexmedetomidine results in decreased cellular response to stress, in Liver (PMID 35527005)
- Dexmedetomidine inhibits the reaction [Isoflurane results in decreased cognition], in Brain (PMID 36027947)
- Dexmedetomidine inhibits the reaction [[Hydrogen Peroxide results in increased detection of oxidative stress] which results in increased abundance of Malondialdehyde], in PC12 Cells (PMID 34121490)
- Dexmedetomidine inhibits the reaction [[Hydrogen Peroxide results in increased detection of oxidative stress] which results in increased abundance of Reactive Oxygen Species], in PC12 Cells (PMID 34121490)
- MIR134 inhibits the reaction [Dexmedetomidine inhibits the reaction [[Hydrogen Peroxide results in increased detection of oxidative stress] which results in increased abundance of Malondialdehyde]], in PC12 Cells (PMID 34121490)
- MIR134 inhibits the reaction [Dexmedetomidine inhibits the reaction [[Hydrogen Peroxide results in increased detection of oxidative stress] which results in increased abundance of Reactive Oxygen Species]], in PC12 Cells (PMID 34121490)
- Dexmedetomidine inhibits the reaction [Lidocaine results in increased glutamate secretion], in Spine, Lumbar Vertebrae (PMID 30240660)
- atipamezole inhibits the reaction [Dexmedetomidine inhibits the reaction [lipopolysaccharide, Escherichia coli O111 B4 results in decreased glutathione biosynthetic process]], in Liver (PMID 30597158)
- Dexmedetomidine inhibits the reaction [lipopolysaccharide, Escherichia coli O111 B4 results in decreased glutathione biosynthetic process], in Liver (PMID 30597158)
- Dexmedetomidine inhibits the reaction [Propofol results in decreased learning or memory], in Hippocampus (PMID 31187143)
- atipamezole inhibits the reaction [Dexmedetomidine inhibits the reaction [lipopolysaccharide, Escherichia coli O111 B4 results in increased leukocyte migration involved in inflammatory response]], in Liver (PMID 30597158)
- Dexmedetomidine inhibits the reaction [lipopolysaccharide, Escherichia coli O111 B4 results in increased leukocyte migration involved in inflammatory response], in Liver (PMID 30597158)
- Dexmedetomidine inhibits the reaction [Lipopolysaccharides results in increased leukocyte migration involved in inflammatory response], in Lung (PMID 36075570)
- atipamezole inhibits the reaction [Dexmedetomidine inhibits the reaction [lipopolysaccharide, Escherichia coli O111 B4 results in increased lipid catabolic process]], in Liver (PMID 30597158)
- Dexmedetomidine inhibits the reaction [lipopolysaccharide, Escherichia coli O111 B4 results in increased lipid catabolic process], in Liver (PMID 30597158)
- 2-(2-amino-3-methoxyphenyl)-4H-1-benzopyran-4-one inhibits the reaction [Dexmedetomidine inhibits the reaction [Isoflurane results in increased membrane lipid biosynthetic process]], in Hippocampus (PMID 36027947)
- Dexmedetomidine inhibits the reaction [Isoflurane results in increased membrane lipid biosynthetic process], in Hippocampus (PMID 36027947)
- Dexmedetomidine affects the reaction [MIR330 affects memory] (PMID 34590382)
- Dexmedetomidine inhibits the reaction [Sevoflurane affects memory] (PMID 34590382)
- 2-(1-(3-dimethylaminopropyl)-5-methoxyindol-3-yl)-3-(1H-indol-3-yl)maleimide inhibits the reaction [Dexmedetomidine inhibits the reaction [Lidocaine results in increased necrotic cell death]], in Spine, Lumbar Vertebrae, Neurons (PMID 30240660)
- atipamezole inhibits the reaction [Dexmedetomidine inhibits the reaction [lipopolysaccharide, Escherichia coli O111 B4 results in increased necrotic cell death]], in Hepatocytes (PMID 30597158)
- Dexmedetomidine inhibits the reaction [Lidocaine results in increased necrotic cell death], in Spine, Lumbar Vertebrae, Neurons (PMID 30240660)
- Dexmedetomidine inhibits the reaction [lipopolysaccharide, Escherichia coli O111 B4 results in increased necrotic cell death], in Hepatocytes (PMID 30597158)
- Yohimbine inhibits the reaction [Dexmedetomidine inhibits the reaction [Lidocaine results in increased necrotic cell death]], in Spine, Lumbar Vertebrae, Neurons (PMID 30240660)
- Dexmedetomidine inhibits the reaction [Propofol results in increased negative regulation of cell population proliferation], in Dentate Gyrus, Neurons (PMID 31187143)
- 2-(1-(3-dimethylaminopropyl)-5-methoxyindol-3-yl)-3-(1H-indol-3-yl)maleimide inhibits the reaction [Dexmedetomidine inhibits the reaction [Lidocaine results in increased nucleus disassembly]], in Spine, Lumbar Vertebrae, Neurons (PMID 30240660)
- Dexmedetomidine inhibits the reaction [Lidocaine results in increased nucleus disassembly], in Spine, Lumbar Vertebrae, Neurons (PMID 30240660)
- Yohimbine inhibits the reaction [Dexmedetomidine inhibits the reaction [Lidocaine results in increased nucleus disassembly]], in Spine, Lumbar Vertebrae, Neurons (PMID 30240660)
- 2-(2-amino-3-methoxyphenyl)-4H-1-benzopyran-4-one inhibits the reaction [Dexmedetomidine inhibits the reaction [Isoflurane results in increased positive regulation of apoptotic process]], in Hippocampus (PMID 36027947)
- Dexmedetomidine inhibits the reaction [Isoflurane results in increased positive regulation of apoptotic process], in Hippocampus (PMID 36027947)
- Dexmedetomidine inhibits the reaction [Propofol results in increased positive regulation of hippocampal neuron apoptotic process], in Hippocampus, Neurons, Astrocytes (PMID 31187143)
- Dexmedetomidine results in increased positive regulation of response to oxidative stress, in Brain (PMID 36027947)
- 2-(2-amino-3-methoxyphenyl)-4H-1-benzopyran-4-one inhibits the reaction [Dexmedetomidine inhibits the reaction [Isoflurane results in decreased reactive oxygen species biosynthetic process]], in Hippocampus (PMID 36027947)
- atipamezole inhibits the reaction [Dexmedetomidine inhibits the reaction [lipopolysaccharide, Escherichia coli O111 B4 results in increased reactive oxygen species biosynthetic process]], in Liver (PMID 30597158)
- Dexmedetomidine inhibits the reaction [Isoflurane results in decreased reactive oxygen species biosynthetic process], in Hippocampus (PMID 36027947)
- Dexmedetomidine inhibits the reaction [Isoflurane results in increased reactive oxygen species biosynthetic process], in Hippocampus (PMID 36027947)
- Dexmedetomidine inhibits the reaction [lipopolysaccharide, Escherichia coli O111 B4 results in increased reactive oxygen species biosynthetic process], in Liver (PMID 30597158)
- Dexmedetomidine affects regulation of blood pressure, in Cardiovascular System (PMID 1360311)
- Dexmedetomidine promotes the reaction [Bupivacaine results in decreased regulation of blood pressure], in Cardiovascular System (PMID 19916248)
- Dexmedetomidine results in decreased regulation of blood pressure, in Cardiovascular System (PMID 19916248)
- Dexmedetomidine promotes the reaction [Bupivacaine results in decreased regulation of heart rate], in Heart (PMID 19916248)
- Dexmedetomidine results in decreased regulation of heart rate, in Heart (PMID 19916248)
- Dexmedetomidine results in decreased response to oxidative stress (PMID 20381357)
- atipamezole inhibits the reaction [Dexmedetomidine inhibits the reaction [lipopolysaccharide, Escherichia coli O111 B4 results in decreased superoxide dismutase activity]], in Liver (PMID 30597158)
- Dexmedetomidine inhibits the reaction [lipopolysaccharide, Escherichia coli O111 B4 results in decreased superoxide dismutase activity], in Liver (PMID 30597158)
- Dexmedetomidine results in decreased vasoconstriction, in Cardiovascular System (PMID 9357885)
- Dexmedetomidine affects the reaction [MIR330 affects visual learning] (PMID 34590382)
- Dexmedetomidine inhibits the reaction [Sevoflurane affects visual learning] (PMID 34590382)
